Biosynthesis of Auricin in Streptomyces lavendulae subsp. lavendulae CCM 3239

Organism: Streptomyces lavendulae subsp. lavendulae CCM 3239 (NCBI taxon 58340)
Biosynthetic class: PKS, Type II aromatic (cyclases aur1H)
Locus: KJ396772.2, positions 63561-79984. Evidence linking the locus to the compound: Knock-out studies [doi:10.1016/S0378-1119(02)00889-2]; Knock-out studies [doi:10.3390/ijms23052455]
Annotation: completeness complete, quality high, entry pending.

Compounds
Auricin: C29H33NO9, 539.2155 Da; class Aromatic polyketide; SMILES O=C(C1=C2[C@@](O[C@@H](C)CC3=O)([C@H]3O[C@@H]4CCC(N(C)C)C(C)O4)O[C@@]5([H])[C@]1([H])CC(C5)=O)C6=CC=CC(O)=C6C2=O; bioactivity: antibacterial; structure evidence: Mass spectrometry [doi:10.3390/antibiotics8030102]; NMR [doi:10.3390/antibiotics8030102]

Genes, in cluster order
aur1O (AAK59995.3; 293 aa, + strand): putative regulatory protein
aur1A (AAX57188.2; 488 aa, + strand): auricin polyketide oxiygenase. predicted role: biosynthetic, additional
aur1B (AAX57189.1; 215 aa, + strand): TetR family transcriptional regulator. predicted role: regulatory
aur1C (AAX57190.1; 110 aa, + strand): auricin polyketide cyclase. predicted role: biosynthetic, additional
aur1D (AAX57191.1; 422 aa, + strand): auricin polyketide beta-ketoacyl synthase alpha subunit. predicted role: biosynthetic; domain order PKS_KS(Iterative-KS)
aur1E (AAX57192.2; 405 aa, + strand): auricin polyketide beta-ketoacyl synthase beta subunit. predicted role: biosynthetic; domain order PKS_KS(Iterative-KS)
aur1F (AAX57193.2; 94 aa, + strand): auricin polyketide acyl carrier protein. predicted role: biosynthetic, additional; domain order ACP
aur1G (AAX57194.1; 261 aa, + strand): auricin polyketide ketoreductase. predicted role: biosynthetic, additional; domain order PKS_KR
aur1H (AAX57195.1; 320 aa, + strand): auricin polyketide cyclase/dehydratase. predicted role: biosynthetic, additional; domain order Polyketide_cyc2 - Polyketide_cyc2
aur1I (AAX57196.2; 774 aa, + strand): auricin polyketide oxygenase-reductase. predicted role: biosynthetic, additional; domain order PKS_KR
aur1J (AAX57197.2; 491 aa, + strand): major facilitator superfamily transporter. predicted role: transport
aur1K (AAX57198.1; 125 aa, + strand): hypothetical protein. predicted role: biosynthetic, additional; domain order PKS_PP
aur1L (AAX57199.2; 275 aa, + strand): 4'-phosphopantetheinyl transferase. predicted role: biosynthetic, additional
aur1M (AAX57200.2; 316 aa, + strand): malonyl CoA-acyl carrier protein transacylase. predicted role: biosynthetic, additional; domain order PKS_AT
aur1N (AAX57201.2; 520 aa, + strand): methylmalonyl-CoA carboxyltransferase. predicted role: biosynthetic, additional

References: doi:10.1016/S0378-1119(02)00889-2, doi:10.3390/ijms23052455, doi:10.3390/antibiotics8030102, doi:10.1016/s0378-1119(02)00889-2